EC 2.7.8.35: UDP-N-acetylglucosamine--decaprenyl-phosphate N-acetylglucosaminephosphotransferase

Reaction catalysed:
- trans,octa-cis-decaprenyl phosphate + UDP-N-acetyl-alpha-D-glucosamine = N-acetyl-alpha-D-glucosaminyl-1-diphospho-trans,octa-cis-decaprenol + UMP
Other names: GlcNAc-1-phosphate transferase; UDP-GlcNAc:undecaprenyl phosphate GlcNAc-1-phosphate transferase
Comments:
- Isolated from Mycobacterium tuberculosis and Mycobacterium smegmatis.
- This enzyme catalyzes the synthesis of monotrans,octacis-decaprenyl-N-acetyl-alpha-D-glucosaminyl diphosphate (mycobacterial lipid I), an essential lipid intermediate for the biosynthesis of various bacterial cell envelope components. cf. EC 2.7.8.33.
Class: Transferases (EC 2.-.-.-) > Transferring phosphorus-containing groups (EC 2.7.-.-) > Transferases for other substituted phosphate groups (EC 2.7.8.-)
Rhea reactions: trans,octa-cis-decaprenyl phosphate + UDP-N-acetyl-alpha-D-glucosamine = N-acetyl-alpha-D-glucosaminyl-1-diphospho-trans,octa-cis-decaprenol + UMP (RHEA:34071)
Cofactors recorded on its proteins: Mg(2+) (4), Mn(2+) (4)
Pathways recorded on its proteins:
- Cell wall biogenesis; cell wall polysaccharide biosynthesis (4)

Swiss-Prot proteins (4 in 4 organisms):
- Mycobacterium leprae (strain TN): wecA (P45830)
- Mycobacterium tuberculosis (strain ATCC 25618 / H37Rv): wecA (P9WMW5)
- Mycobacterium tuberculosis (strain CDC 1551 / Oshkosh): wecA (P9WMW4)
- Mycolicibacterium smegmatis (strain ATCC 700084 / mc(2)155) (Mycobacterium smegmatis): wecA (A0R211)
